# Transferred to 1.3.1.30 and 1.3.1.22
EC 1.3.1.30
Class: Oxidoreductases > Acting on the CH-CH group of donors > With NAD+ or NADP+ as acceptor

Comment
- Transferred entry: EC 1.3.1.30, progesterone 5alpha-reductase, transferred to EC 1.3.1.22, 3-oxo-5alpha-steroid 4-dehydrogenase (NADP+).

History
- EC 1.3.1.30 created 1978, deleted 2012
